D-aspartyl-tRNA-Asp (cpd37170) in ModelSEED biochemistry

formula C32H39N12O24P3R, charge -3; SMILES *OP(=O)([O-])OC[C@H]1O[C@@H](n2ccc(N)nc2=O)[C@H](O)[C@@H]1OP(=O)([O-])OC[C@H]1O[C@@H](n2ccc(N)nc2=O)[C@H](O)[C@@H]1OP(=O)([O-])OC[C@H]1O[C@@H](n2cnc3c(N)ncnc32)[C@H](O)[C@@H]1OC(=O)[C@H]([NH3+])CC(=O)[O-]

Synonyms: D-aspartyl-tRNA(Asp); a D-aspartyl-[tRNAasp]

MetaCyc D-aspartyl-tRNA-Asp

Consumed in:
- H2O + D-aspartyl-tRNA-Asp <=> D-Aspartate + ASP-tRNAs (rxn44161)
- H2O + D-aspartyl-tRNA-Asp <=> H+ + D-Aspartate + tRNA(Asp) (rxn56786)